EC 2.7.7.18: nicotinate-nucleotide adenylyltransferase

Reaction catalysed:
- nicotinate beta-D-ribonucleotide + ATP + H(+) = deamido-NAD(+) + diphosphate
Other names: Deamido-NAD(+) diphosphorylase; deamido-NAD(+) pyrophosphorylase
Class: Transferases (EC 2.-.-.-) > Transferring phosphorus-containing groups (EC 2.7.-.-) > Nucleotidyltransferases (EC 2.7.7.-)
Rhea reactions: nicotinate beta-D-ribonucleotide + ATP + H(+) = deamido-NAD(+) + diphosphate (RHEA:22860)
Cofactors recorded on its proteins: Mg(2+) (12), a divalent metal cation (4), Zn(2+) (3), Ni(2+) (1), Co(2+) (1)
Pathways recorded on its proteins:
- Cofactor biosynthesis; NAD(+) biosynthesis; deamido-NAD(+) from nicotinate D-ribonucleotide (413)
- Cofactor biosynthesis; NAD(+) biosynthesis; NAD(+) from nicotinamide D-ribonucleotide (20)

Swiss-Prot proteins (413 in 407 organisms):
- Acetivibrio thermocellus (strain ATCC 27405 / DSM 1237 / JCM 9322 / NBRC 103400 / NCIMB 10682 / NRRL B-4536 / VPI 7372) (Clostridium thermocellum): nadD (A3DEU4)
- Acholeplasma laidlawii (strain PG-8A): nadD (A9NFP5)
- Acidithiobacillus ferrooxidans (strain ATCC 23270 / DSM 14882 / CIP 104768 / NCIMB 8455) (Ferrobacillus ferrooxidans (strain ATCC 23270)): nadD (B7J9S1)
- Acidithiobacillus ferrooxidans (strain ATCC 53993 / BNL-5-31) (Leptospirillum ferrooxidans (ATCC 53993)): nadD (B5EPW0)
- Acidothermus cellulolyticus (strain ATCC 43068 / DSM 8971 / 11B): nadD (A0LSX5)
- Acinetobacter baylyi (strain ATCC 33305 / BD413 / ADP1): nadM (Q6F999)
- Aeromonas hydrophila subsp. hydrophila (strain ATCC 7966 / DSM 30187 / BCRC 13018 / CCUG 14551 / JCM 1027 / KCTC 2358 / NCIMB 9240 / NCTC 8049): nadD (A0KN91)
- Aeromonas salmonicida (strain A449): nadD (A4SJW5)
- Agrobacterium fabrum (strain C58 / ATCC 33970) (Agrobacterium tumefaciens (strain C58)): nadD (Q8UBS2)
- Albidiferax ferrireducens (strain ATCC BAA-621 / DSM 15236 / T118) (Rhodoferax ferrireducens): nadD (Q21WQ0)
- Aliarcobacter butzleri (strain RM4018) (Arcobacter butzleri): nadD (A8EWM2)
- Anaeromyxobacter dehalogenans (strain 2CP-C): nadD (Q2IKJ8)
- Anaeromyxobacter dehalogenans (strain ATCC BAA-258 / DSM 21875 / 2CP-1): nadD (B8J538)
- Anaeromyxobacter sp. (strain K): nadD (B4UJX6)
- Aquifex aeolicus (strain VF5): nadD (O66452)
- Arabidopsis thaliana (Mouse-ear cress): NMNAT (F4K687)
- Arthrobacter sp. (strain FB24): nadD (A0JXJ4)
- Azobacteroides pseudotrichonymphae genomovar. CFP2: nadD (B6YR44)
- Bacillus anthracis (strain A0248): nadD (C3P8N9)
- Bacillus anthracis (strain CDC 684 / NRRL 3495): nadD (C3L5T6)
- Bacillus cereus (strain 03BB102): nadD (C1ESM6)
- Bacillus cereus (strain AH187): nadD (B7HPN1)
- Bacillus cereus (strain AH820): nadD (B7JNW4)
- Bacillus cereus (strain ATCC 10987 / NRS 248): nadD (Q730K3)
- Bacillus cereus (strain ATCC 14579 / DSM 31 / CCUG 7414 / JCM 2152 / NBRC 15305 / NCIMB 9373 / NCTC 2599 / NRRL B-3711): nadD (Q818D2)
- Bacillus cereus (strain B4264): nadD (B7HCV9)
- Bacillus cereus (strain G9842): nadD (B7IYI5)
- Bacillus cereus (strain Q1): nadD (B9IY99)
- Bacillus cereus (strain ZK / E33L): nadD (Q634L0)
- Bacillus cytotoxicus (strain DSM 22905 / CIP 110041 / 391-98 / NVH 391-98): nadD (A7GT26)
- Bacillus licheniformis (strain ATCC 14580 / DSM 13 / JCM 2505 / CCUG 7422 / NBRC 12200 / NCIMB 9375 / NCTC 10341 / NRRL NRS-1264 / Gibson 46): nadD (Q65H36)
- Bacillus mycoides (strain KBAB4) (Bacillus weihenstephanensis): nadD (A9VHV9)
- Bacillus pumilus (strain SAFR-032): nadD (A8FFF0)
- Bacillus subtilis (strain 168): nadD (P54455)
- Bacillus thuringiensis (strain Al Hakam): nadD (A0RIU9)
- Bacillus thuringiensis subsp. konkukian (strain 97-27): nadD (Q6HDJ0)
- Bacillus velezensis (strain DSM 23117 / BGSC 10A6 / LMG 26770 / FZB42) (Bacillus amyloliquefaciens subsp. plantarum): nadD (A7Z6X8)
- Bacteroides fragilis (strain ATCC 25285 / DSM 2151 / CCUG 4856 / JCM 11019 / LMG 10263 / NCTC 9343 / Onslow / VPI 2553 / EN-2): nadD (Q5L9N8)
- Bacteroides fragilis (strain YCH46): nadD (Q64PY0)
- Bacteroides thetaiotaomicron (strain ATCC 29148 / DSM 2079 / JCM 5827 / CCUG 10774 / NCTC 10582 / VPI-5482 / E50): nadD (Q8A675)
- Baumannia cicadellinicola subsp. Homalodisca coagulata: nadD (Q1LTM7)
- Bordetella avium (strain 197N): nadD (Q2KYV6)
- Bordetella bronchiseptica (strain ATCC BAA-588 / NCTC 13252 / RB50) (Alcaligenes bronchisepticus): nadD (Q7WL81)
- Bordetella parapertussis (strain 12822 / ATCC BAA-587 / NCTC 13253): nadD (Q7W7U1)
- Bordetella pertussis (strain Tohama I / ATCC BAA-589 / NCTC 13251): nadD (Q7VWE6)
- Bordetella petrii (strain ATCC BAA-461 / DSM 12804 / CCUG 43448 / CIP 107267 / Se-1111R): nadD (A9ITN0)
- Borrelia garinii subsp. bavariensis (strain ATCC BAA-2496 / DSM 23469 / PBi) (Borreliella bavariensis): nadD (Q65ZZ2)
- Borrelia hermsii (strain HS1 / DAH): nadD (B2S1C4)
- Borrelia turicatae (strain 91E135): nadD (A1R0K5)
- Borreliella afzelii (strain PKo) (Borrelia afzelii): nadD (Q0SM71)
- Borreliella burgdorferi (strain ATCC 35210 / DSM 4680 / CIP 102532 / B31) (Borrelia burgdorferi): nadD (O51723)
- Borreliella burgdorferi (strain ZS7) (Borrelia burgdorferi): nadD (B7J0M8)
- Bos taurus (Bovine): NMNAT1 (Q0VD50), NMNAT2 (Q0VC59)
- Bradyrhizobium diazoefficiens (strain JCM 10833 / BCRC 13528 / IAM 13628 / NBRC 14792 / USDA 110): nadD (Q89X84)
- Bradyrhizobium sp. (strain BTAi1 / ATCC BAA-1182): nadD (A5E960)
- Bradyrhizobium sp. (strain ORS 278): nadD (A4YKF0)
- Brucella abortus (strain 2308): nadD (Q2YLI8)
- Brucella abortus biovar 1 (strain 9-941): nadD (Q57B48)
- Brucella melitensis biotype 1 (strain ATCC 23456 / CCUG 17765 / NCTC 10094 / 16M): nadD (Q8YJ77)
- Brucella suis biovar 1 (strain 1330): nadD (Q8CY36)
- Buchnera aphidicola subsp. Acyrthosiphon pisum (strain 5A): nadD (B8D9M4)
- Buchnera aphidicola subsp. Acyrthosiphon pisum (strain APS) (Acyrthosiphon pisum symbiotic bacterium): nadD (P57521)
- Buchnera aphidicola subsp. Acyrthosiphon pisum (strain Tuc7): nadD (B8D7X6)
- Buchnera aphidicola subsp. Schizaphis graminum (strain Sg): nadD (Q8K9B7)
- Burkholderia cenocepacia (strain ATCC BAA-245 / DSM 16553 / LMG 16656 / NCTC 13227 / J2315 / CF5610) (Burkholderia cepacia (strain J2315)): nadD (B4E5R9)
- Burkholderia lata (strain ATCC 17760 / DSM 23089 / LMG 22485 / NCIMB 9086 / R18194 / 383): nadD (Q39E98)
- Caenorhabditis elegans: nmat-2 (P91851)
- Caldanaerobacter subterraneus subsp. tengcongensis (strain DSM 15242 / JCM 11007 / NBRC 100824 / MB4) (Thermoanaerobacter tengcongensis): nadD (Q8RBA4)
- Caldicellulosiruptor bescii (strain ATCC BAA-1888 / DSM 6725 / KCTC 15123 / Z-1320) (Anaerocellum thermophilum): nadD (B9MRP6)
- Caldicellulosiruptor saccharolyticus (strain ATCC 43494 / DSM 8903 / Tp8T 6331): nadD (A4XKG5)
- Campylobacter fetus subsp. fetus (strain 82-40): nadD (A0RQT6)
- Campylobacter jejuni (strain RM1221): nadD (Q5HT13)
- Campylobacter jejuni subsp. jejuni serotype O:2 (strain ATCC 700819 / NCTC 11168): nadD (Q9PMQ3)
- Campylobacter jejuni subsp. jejuni serotype O:23/36 (strain 81-176): nadD (A1W118)
- Campylobacter jejuni subsp. jejuni serotype O:6 (strain 81116 / NCTC 11828): nadD (A8FN79)
- Carboxydothermus hydrogenoformans (strain ATCC BAA-161 / DSM 6008 / Z-2901): nadD (Q3AF34)
- Caulobacter sp. (strain K31): nadD (B0T316)
- Cellvibrio japonicus (strain Ueda107) (Pseudomonas fluorescens subsp. cellulosa): nadD (B3PKM9)
- Cereibacter sphaeroides (strain ATCC 17023 / DSM 158 / JCM 6121 / CCUG 31486 / LMG 2827 / NBRC 12203 / NCIMB 8253 / ATH 2.4.1.) (Rhodobacter sphaeroides): nadD (Q3J0C4)
- Cereibacter sphaeroides (strain ATCC 17025 / ATH 2.4.3) (Rhodobacter sphaeroides): nadD (A4WPT1)
- Cereibacter sphaeroides (strain ATCC 17029 / ATH 2.4.9) (Rhodobacter sphaeroides): nadD (A3PLX6)
- Cereibacter sphaeroides (strain KD131 / KCTC 12085) (Rhodobacter sphaeroides): nadD (B9KKZ0)
- Chlorobaculum parvum (strain DSM 263 / NCIMB 8327) (Chlorobium vibrioforme subsp. thiosulfatophilum): nadD (B3QLU8)
- Chlorobaculum tepidum (strain ATCC 49652 / DSM 12025 / NBRC 103806 / TLS) (Chlorobium tepidum): nadD (Q8KGF2)
- Chlorobium chlorochromatii (strain CaD3): nadD (Q3ANY3)
- Chlorobium limicola (strain DSM 245 / NBRC 103803 / 6330): nadD (B3EIJ2)
- Chlorobium luteolum (strain DSM 273 / BCRC 81028 / 2530) (Pelodictyon luteolum): nadD (Q3B146)
- Chlorobium phaeobacteroides (strain BS1): nadD (B3EQ84)
- Chlorobium phaeobacteroides (strain DSM 266 / SMG 266 / 2430): nadD (A1BJW0)
- Chlorobium phaeovibrioides (strain DSM 265 / 1930) (Prosthecochloris vibrioformis (strain DSM 265)): nadD (A4SGY4)
- Chloroherpeton thalassium (strain ATCC 35110 / GB-78): nadD (B3QYZ5)
- Christiangramia forsetii (strain DSM 17595 / CGMCC 1.15422 / KT0803) (Gramella forsetii): nadD (A0M6X6)
- Chromobacterium violaceum (strain ATCC 12472 / DSM 30191 / JCM 1249 / CCUG 213 / NBRC 12614 / NCIMB 9131 / NCTC 9757 / MK): nadD (Q7P0P7)
- Chromohalobacter israelensis (strain ATCC BAA-138 / DSM 3043 / CIP 106854 / NCIMB 13768 / 1H11) (Chromohalobacter salexigens): nadD (Q1QXB3)
- Citrifermentans bemidjiense (strain ATCC BAA-1014 / DSM 16622 / JCM 12645 / Bem) (Geobacter bemidjiensis): nadD (B5EEI3)
- Citrobacter koseri (strain ATCC BAA-895 / CDC 4225-83 / SGSC4696): nadD (A8AJG3)
- Clavibacter michiganensis subsp. michiganensis (strain NCPPB 382): nadD (A5CR36)
- Clavibacter sepedonicus (Clavibacter michiganensis subsp. sepedonicus): nadD (B0RDF9)
- Clostridium acetobutylicum (strain ATCC 824 / DSM 792 / JCM 1419 / IAM 19013 / LMG 5710 / NBRC 13948 / NRRL B-527 / VKM B-1787 / 2291 / W): nadD (Q97JL2)
- Clostridium beijerinckii (strain ATCC 51743 / NCIMB 8052) (Clostridium acetobutylicum): nadD (A6LQS1)
- Clostridium botulinum (strain 657 / Type Ba4): nadD (C3L3J1)
- Clostridium botulinum (strain ATCC 19397 / Type A): nadD (A7FXU4)
- Clostridium botulinum (strain Alaska E43 / Type E3): nadD (B2V0B0)
- Clostridium botulinum (strain Eklund 17B / Type B): nadD (B2TKI3)
- Clostridium botulinum (strain Hall / ATCC 3502 / NCTC 13319 / Type A): nadD (A5I664)
- Clostridium botulinum (strain Kyoto / Type A2): nadD (C1FVW3)
- Clostridium botulinum (strain Langeland / NCTC 10281 / Type F): nadD (A7GHK0)
- Clostridium botulinum (strain Loch Maree / Type A3): nadD (B1KZR1)
- Clostridium botulinum (strain Okra / Type B1): nadD (B1ILY3)
- Clostridium kluyveri (strain ATCC 8527 / DSM 555 / NBRC 12016 / NCIMB 10680 / K1): nadD (A5N6K3)
- Clostridium kluyveri (strain NBRC 12016): nadD (B9E022)
- Clostridium novyi (strain NT): nadD (A0Q1T2)
- Clostridium perfringens (strain 13 / Type A): nadD (Q8XIJ4)
- Clostridium perfringens (strain ATCC 13124 / DSM 756 / JCM 1290 / NCIMB 6125 / NCTC 8237 / Type A): nadD (Q0TNI7)
- Clostridium perfringens (strain SM101 / Type A): nadD (Q0SR56)
- Clostridium tetani (strain Massachusetts / E88): nadD (Q892N9)
- Coprothermobacter proteolyticus (strain ATCC 35245 / DSM 5265 / OCM 4 / BT): nadD (B5Y804)
- Corynebacterium efficiens (strain DSM 44549 / YS-314 / AJ 12310 / JCM 11189 / NBRC 100395): nadD (Q8FN90)
- Corynebacterium glutamicum (strain ATCC 13032 / DSM 20300 / JCM 1318 / BCRC 11384 / CCUG 27702 / LMG 3730 / NBRC 12168 / NCIMB 10025 / NRRL B-2784 / 534): nadD (Q8NN57)
- Corynebacterium jeikeium (strain K411): nadD (Q4JWT1)
- Corynebacterium kroppenstedtii (strain DSM 44385 / JCM 11950 / CIP 105744 / CCUG 35717): nadD (C4LJU0)
- Coxiella burnetii (strain Dugway 5J108-111): nadD (A9KCQ7)
- Coxiella burnetii (strain RSA 331 / Henzerling II): nadD (A9NC46)
- Coxiella burnetii (strain RSA 493 / Nine Mile phase I): nadD (Q83DY4)
- Cronobacter sakazakii (strain ATCC BAA-894) (Enterobacter sakazakii): nadD (A7MQS3)
- Cytophaga hutchinsonii (strain ATCC 33406 / DSM 1761 / CIP 103989 / NBRC 15051 / NCIMB 9469 / D465): nadD (Q11XI1)
- Danio rerio (Zebrafish) (Brachydanio rerio): nmnat2 (Q6PC93)
- Dechloromonas aromatica (strain RCB): nadD (Q47JQ3)
- Dehalococcoides mccartyi (strain ATCC BAA-2100 / JCM 16839 / KCTC 5957 / BAV1): nadD (A5FP50)
- Dehalococcoides mccartyi (strain ATCC BAA-2266 / KCTC 15142 / 195) (Dehalococcoides ethenogenes (strain 195)): nadD (Q3ZAJ1)
- Dehalococcoides mccartyi (strain CBDB1): nadD (Q3ZW88)
- Desulfatibacillum aliphaticivorans: nadD (B8FMU1)
- Desulfitobacterium hafniense (strain DSM 10664 / DCB-2): nadD (B8FUR7)
- Desulfitobacterium hafniense (strain Y51): nadD (Q24SP2)
- Desulfotalea psychrophila (strain LSv54 / DSM 12343): nadD (Q6AK10)
- Dictyoglomus thermophilum (strain ATCC 35947 / DSM 3960 / H-6-12): nadD (B5YEQ0)
- Dictyoglomus turgidum (strain DSM 6724 / Z-1310): nadD (B8E0B1)
- Dinoroseobacter shibae (strain DSM 16493 / NCIMB 14021 / DFL 12): nadD (A8LR16)
- Drosophila melanogaster (Fruit fly): Nmnat (Q9VC03)
- Ectopseudomonas mendocina (strain ymp) (Pseudomonas mendocina): nadD (A4XYY3)
- Endomicrobium trichonymphae: nadD (B1H028)
- Enterococcus faecalis (strain ATCC 700802 / V583): nadD (Q830B9)
- Erythrobacter litoralis (strain HTCC2594): nadD (Q2N6F4)
- Escherichia coli (strain ATCC 8739 / DSM 1576 / NBRC 3972 / NCIMB 8545 / WDCM 00012 / Crooks): nadD (B1IYG9)
- Escherichia coli (strain K12): nadD (P0A752)
- Escherichia coli (strain SE11): nadD (B6I150)
- Escherichia coli (strain SMS-3-5 / SECEC): nadD (B1LL88)
- Escherichia coli O139:H28 (strain E24377A / ETEC): nadD (A7ZJ28)
- Escherichia coli O157:H7: nadD (Q8XBP0)
- Escherichia coli O157:H7 (strain EC4115 / EHEC): nadD (B5YQJ1)
- Escherichia coli O17:K52:H18 (strain UMN026 / ExPEC): nadD (B7N9P5)
- Escherichia coli O1:K1 / APEC: nadD (A1A8R4)
- Escherichia coli O45:K1 (strain S88 / ExPEC): nadD (B7MFR2)
- Escherichia coli O6:H1 (strain CFT073 / ATCC 700928 / UPEC): nadD (Q8FJZ1)
- Escherichia coli O6:K15:H31 (strain 536 / UPEC): nadD (Q0TK34)
- Escherichia coli O7:K1 (strain IAI39 / ExPEC): nadD (B7NLZ8)
- Escherichia coli O8 (strain IAI1): nadD (B7M5G6)
- Escherichia coli O9:H4 (strain HS): nadD (A7ZXR5)
- Escherichia fergusonii (strain ATCC 35469 / DSM 13698 / CCUG 18766 / IAM 14443 / JCM 21226 / LMG 7866 / NBRC 102419 / NCTC 12128 / CDC 0568-73): nadD (B7LLH4)
- Exiguobacterium artemiae (strain DSM 17290 / CCUG 55495 / CIP 109462 / JCM 13490 / 255-15) (Exiguobacterium sibiricum): nadD (B1YKR5)
- Fervidobacterium nodosum (strain ATCC 35602 / DSM 5306 / Rt17-B1): nadD (A7HJZ9)
- Flavobacterium johnsoniae (strain ATCC 17061 / DSM 2064 / JCM 8514 / BCRC 14874 / CCUG 350202 / NBRC 14942 / NCIMB 11054 / UW101) (Cytophaga johnsonae): nadD (A5FLZ0)
- Flavobacterium psychrophilum (strain ATCC 49511 / DSM 21280 / CIP 103535 / JIP02/86): nadD (A6GVY8)
- Frankia alni (strain DSM 45986 / CECT 9034 / ACN14a): nadD (Q0RPE7)
- Frankia casuarinae (strain DSM 45818 / CECT 9043 / HFP020203 / CcI3): nadD (Q2JDN2)
- Fusobacterium nucleatum subsp. nucleatum (strain ATCC 25586 / DSM 15643 / BCRC 10681 / CIP 101130 / JCM 8532 / KCTC 2640 / LMG 13131 / VPI 4355): nadD (Q8REH1)
- Gemmatimonas aurantiaca (strain DSM 14586 / JCM 11422 / NBRC 100505 / T-27): nadD (C1A4H9)
- Geobacillus kaustophilus (strain HTA426): nadD (Q5KWX9)
- Geobacillus sp. (strain WCH70): nadD (C5D4W0)
- Geobacillus thermodenitrificans (strain NG80-2): nadD (A4IR49)
- Geobacter metallireducens (strain ATCC 53774 / DSM 7210 / GS-15): nadD (Q39QR1)
- Geobacter sp. (strain M21): nadD (C6E7L8)
- Geobacter sulfurreducens (strain ATCC 51573 / DSM 12127 / PCA): nadD (Q747Q5)
- Geotalea daltonii (strain DSM 22248 / JCM 15807 / FRC-32) (Geobacter daltonii): nadD (B9M0D7)
- Geotalea uraniireducens (strain Rf4) (Geobacter uraniireducens): nadD (A5G905)
- Gloeobacter violaceus (strain ATCC 29082 / PCC 7421): nadD (Q7NE64)
- Gluconacetobacter diazotrophicus (strain ATCC 49037 / DSM 5601 / CCUG 37298 / CIP 103539 / LMG 7603 / PAl5): nadD (A9HC14)
- Gluconobacter oxydans (strain 621H) (Gluconobacter suboxydans): nadD (Q5FRT1)
- Hahella chejuensis (strain KCTC 2396): nadD (Q2SA28)
- Halalkalibacterium halodurans (strain ATCC BAA-125 / DSM 18197 / FERM 7344 / JCM 9153 / C-125) (Bacillus halodurans): nadD (Q9KD91)
- Halorhodospira halophila (strain DSM 244 / SL1) (Ectothiorhodospira halophila (strain DSM 244 / SL1)): nadD (A1WYZ3)
- Helicobacter hepaticus (strain ATCC 51449 / 3B1): nadD (Q7VJ92)
- Helicobacter pylori (strain ATCC 700392 / 26695) (Campylobacter pylori): nadD (O25895)
- Helicobacter pylori (strain HPAG1): nadD (Q1CRS1)
- Helicobacter pylori (strain J99 / ATCC 700824) (Campylobacter pylori J99): nadD (Q9ZJP8)
- Helicobacter pylori (strain P12): nadD (B6JNH4)
- Herminiimonas arsenicoxydans: nadD (A4G2M4)
- Herpetosiphon aurantiacus (strain ATCC 23779 / DSM 785 / 114-95): nadD (A9AXY4)
- Homo sapiens (Human): NMNAT1 (Q9HAN9), NMNAT2 (Q9BZQ4), NMNAT3 (Q96T66)
- Hydrogenobaculum sp. (strain Y04AAS1): nadD (B4U7J9)
- Hydrogenovibrio crunogenus (strain DSM 25203 / XCL-2) (Thiomicrospira crunogena): nadD (Q31IE3)
- Idiomarina loihiensis (strain ATCC BAA-735 / DSM 15497 / L2-TR): nadD (Q5QYC8)
- Kineococcus radiotolerans (strain ATCC BAA-149 / DSM 14245 / SRS30216): nadD (A6WDM4)
- Klebsiella pneumoniae subsp. pneumoniae (strain ATCC 700721 / MGH 78578): nadD (A6T6A0)
- Klebsiella variicola (strain 342) (Klebsiella pneumoniae): nadD (B5XZR5)
- Lachnoclostridium phytofermentans (strain ATCC 700394 / DSM 18823 / ISDg) (Clostridium phytofermentans): nadD (A9KMF3)
- Lactiplantibacillus plantarum (strain ATCC BAA-793 / NCIMB 8826 / WCFS1) (Lactobacillus plantarum): nadD (Q88WT5)
- Lactococcus lactis subsp. lactis (strain IL1403) (Streptococcus lactis): nadD (Q9CGJ7)
- Laribacter hongkongensis (strain HLHK9): nadD (C1DA26)
- Legionella pneumophila (strain Corby): nadD (A5IBI8)
- Legionella pneumophila (strain Lens): nadD (Q5WX01)
- Legionella pneumophila (strain Paris): nadD (Q5X5M1)
- Legionella pneumophila subsp. pneumophila (strain Philadelphia 1 / ATCC 33152 / DSM 7513): nadD (Q5ZVU5)
- Leifsonia xyli subsp. xyli (strain CTCB07): nadD (Q6AFX7)
- Leptospira borgpetersenii serovar Hardjo-bovis (strain JB197): nadD (Q04Q93)
- Leptospira borgpetersenii serovar Hardjo-bovis (strain L550): nadD (Q054P9)
- Leptospira interrogans serogroup Icterohaemorrhagiae serovar Lai (strain 56601): nadD (Q8F7T9)
- Leptospira interrogans serogroup Icterohaemorrhagiae serovar copenhageni (strain Fiocruz L1-130): nadD (Q72NR0)
- Listeria innocua serovar 6a (strain ATCC BAA-680 / CLIP 11262): nadD (Q92BM5)
- Listeria monocytogenes serotype 4a (strain HCC23): nadD (B8DE23)
- Listeria monocytogenes serotype 4b (strain CLIP80459): nadD (C1KVD5)
- Listeria monocytogenes serotype 4b (strain F2365): nadD (Q71ZI2)
- Listeria monocytogenes serovar 1/2a (strain ATCC BAA-679 / EGD-e): nadD (Q8Y735)
- Listeria welshimeri serovar 6b (strain ATCC 35897 / DSM 20650 / CCUG 15529 / CIP 8149 / NCTC 11857 / SLCC 5334 / V8): nadD (A0AIT7)
- Maridesulfovibrio salexigens (strain ATCC 14822 / DSM 2638 / NCIMB 8403 / VKM B-1763) (Desulfovibrio salexigens): nadD (C6BSC2)
- Marinobacter nauticus (strain ATCC 700491 / DSM 11845 / VT8) (Marinobacter aquaeolei): nadD (A1U3C2)
- Marinomonas sp. (strain MWYL1): nadD (A6VZ84)
- Mesorhizobium japonicum (strain LMG 29417 / CECT 9101 / MAFF 303099) (Mesorhizobium loti (strain MAFF 303099)): nadD (Q98EZ6)
- Methylacidiphilum infernorum (isolate V4) (Methylokorus infernorum (strain V4)): nadD (B3DVR2)
- Methylibium petroleiphilum (strain ATCC BAA-1232 / LMG 22953 / PM1): nadD (A2SFG3)
- Methylococcus capsulatus (strain ATCC 33009 / NCIMB 11132 / Bath): nadD (Q606Y2)
- Methylorubrum extorquens (strain CM4 / NCIMB 13688) (Methylobacterium extorquens): nadD (B7KS48)
- Methylorubrum extorquens (strain PA1) (Methylobacterium extorquens): nadD (A9W6Q3)
- Moorella thermoacetica (strain ATCC 39073 / JCM 9320): nadD (Q2RKZ5)
- Mus musculus (Mouse): Nmnat1 (Q9EPA7), Nmnat2 (Q8BNJ3), Nmnat3 (Q99JR6)
- Mycobacterium avium (strain 104): nadD (A0QDI7)
- Mycobacterium bovis (strain ATCC BAA-935 / AF2122/97): nadD (Q7TYM1)
- Mycobacterium bovis (strain BCG / Pasteur 1173P2): nadD (A1KLB3)
- Mycobacterium leprae (strain TN): nadD (Q9CBZ8)
- Mycobacterium marinum (strain ATCC BAA-535 / M): nadD (B2HME5)
- Mycobacterium sp. (strain JLS): nadD (A3Q2D5)
- Mycobacterium sp. (strain KMS): nadD (A1UIY9)
- Mycobacterium sp. (strain MCS): nadD (Q1B647)
- Mycobacterium tuberculosis (strain ATCC 25177 / H37Ra): nadD (A5U5B6)
- Mycobacterium tuberculosis (strain ATCC 25618 / H37Rv): nadD (P9WJJ5)
- Mycobacterium tuberculosis (strain CDC 1551 / Oshkosh): nadD (P9WJJ4)
- Mycolicibacterium gilvum (strain PYR-GCK) (Mycobacterium gilvum (strain PYR-GCK)): nadD (A4T2H9)
- Mycolicibacterium paratuberculosis (strain ATCC BAA-968 / K-10) (Mycobacterium paratuberculosis): nadD (Q73XR5)
- Mycolicibacterium smegmatis (strain ATCC 700084 / mc(2)155) (Mycobacterium smegmatis): nadD (A0R112)
- Mycolicibacterium vanbaalenii (strain DSM 7251 / JCM 13017 / BCRC 16820 / KCTC 9966 / NRRL B-24157 / PYR-1) (Mycobacterium vanbaalenii): nadD (A1TC03)
- Mycoplasmoides genitalium (strain ATCC 33530 / DSM 19775 / NCTC 10195 / G37) (Mycoplasma genitalium): MG240 (P47482)
- Mycoplasmoides pneumoniae (strain ATCC 29342 / M129 / Subtype 1) (Mycoplasma pneumoniae): MPN_336 (P75442)
- Myxococcus xanthus (strain DK1622): nadD (Q1D4R3)
- Neisseria gonorrhoeae (strain ATCC 700825 / FA 1090): nadD (Q5F556)
- Neisseria gonorrhoeae (strain NCCP11945): nadD (B4RR84)
- Neisseria meningitidis serogroup A / serotype 4A (strain DSM 15465 / Z2491): nadD (P57089)
- Neisseria meningitidis serogroup B (strain ATCC BAA-335 / MC58): nadD (P57090)
- Neisseria meningitidis serogroup C (strain 053442): nadD (A9M0D0)
- Neisseria meningitidis serogroup C / serotype 2a (strain ATCC 700532 / DSM 15464 / FAM18): nadD (A1KWA2)
- Nitratiruptor sp. (strain SB155-2): nadD (A6Q541)
- Nocardioides sp. (strain ATCC BAA-499 / JS614): nadD (A1SHP7)
- Nostoc sp. (strain PCC 7120 / SAG 25.82 / UTEX 2576): nadD (Q8YM77)
- Oceanobacillus iheyensis (strain DSM 14371 / CIP 107618 / JCM 11309 / KCTC 3954 / HTE831): nadD (Q8EPV1)
- Opitutus terrae (strain DSM 11246 / JCM 15787 / PB90-1): nadD (B1ZVV8)
- Oryza sativa subsp. japonica (Rice): Os02g0814900 (Q0DWH7)
- Paenarthrobacter aurescens (strain TC1): nadD (A1R783)
- Parabacteroides distasonis (strain ATCC 8503 / DSM 20701 / CIP 104284 / JCM 5825 / NCTC 11152): nadD (A6L8D1)
- Parvibaculum lavamentivorans (strain DS-1 / DSM 13023 / NCIMB 13966): nadD (A7HT64)
- Pectobacterium atrosepticum (strain SCRI 1043 / ATCC BAA-672) (Erwinia carotovora subsp. atroseptica): nadD (Q6D7L9)
- Pelagibacter ubique (strain HTCC1062): nadD (Q4FP43)
- Pelobacter propionicus (strain DSM 2379 / NBRC 103807 / OttBd1): nadD (A1AV35)
- Pelodictyon phaeoclathratiforme (strain DSM 5477 / BU-1): nadD (B4SH35)
- Petrotoga mobilis (strain DSM 10674 / SJ95): nadD (A9BK06)
- Phocaeicola vulgatus (strain ATCC 8482 / DSM 1447 / JCM 5826 / CCUG 4940 / NBRC 14291 / NCTC 11154) (Bacteroides vulgatus): nadD (A6L0W0)
- Pongo abelii (Sumatran orangutan) (Pongo pygmaeus abelii): NMNAT2 (Q5RBL5)
- Porphyromonas gingivalis (strain ATCC 33277 / DSM 20709 / CIP 103683 / JCM 12257 / NCTC 11834 / 2561): nadD (B2RMD0)
- Porphyromonas gingivalis (strain ATCC BAA-308 / W83): nadD (Q7MXU9)
- Prosthecochloris aestuarii (strain DSM 271 / SK 413): nadD (B4S6D9)
- Pseudoalteromonas atlantica (strain T6c / ATCC BAA-1087): nadD (Q15VK3)
- Pseudomonas aeruginosa (strain ATCC 15692 / DSM 22644 / CIP 104116 / JCM 14847 / LMG 12228 / 1C / PRS 101 / PAO1): nadD (Q9HX21)
- Pseudomonas aeruginosa (strain LESB58): nadD (B7V8A6)
- Pseudomonas aeruginosa (strain UCBPP-PA14): nadD (Q02SH3)
- Pseudomonas entomophila (strain DSM 28517 / CCUG 61470 / CECT 7985 / L48): nadD (Q1I4F1)
- Pseudomonas fluorescens (strain ATCC BAA-477 / NRRL B-23932 / Pf-5): nadD (Q4K5G0)
- Pseudomonas paraeruginosa (strain DSM 24068 / PA7) (Pseudomonas aeruginosa (strain PA7)): nadD (A6V0A4)
- Pseudomonas putida (strain ATCC 47054 / DSM 6125 / CFBP 8728 / NCIMB 11950 / KT2440): nadD (Q88DL5)
- Pseudomonas putida (strain GB-1): nadD (B0KJY4)
- Pseudomonas putida (strain W619): nadD (B1J134)
- Pseudomonas syringae pv. syringae (strain B728a): nadD (Q4ZN74)
- Pseudomonas syringae pv. tomato (strain ATCC BAA-871 / DC3000): nadD (Q87VV7)
- Pseudothermotoga lettingae (strain ATCC BAA-301 / DSM 14385 / NBRC 107922 / TMO) (Thermotoga lettingae): nadD (A8F479)
- Psychromonas ingrahamii (strain DSM 17664 / CCUG 51855 / 37): nadD (A1SU57)
- Rattus norvegicus (Rat): Nmnat2 (Q0HA29)
- Rhizobium etli (strain ATCC 51251 / DSM 11541 / JCM 21823 / NBRC 15573 / CFN 42): nadD (Q2K2X3)
- Rhizobium etli (strain CIAT 652): nadD (B3PRZ6)
- Rhizobium johnstonii (strain DSM 114642 / LMG 32736 / 3841) (Rhizobium leguminosarum bv. viciae): nadD (Q1MA73)
- Rhizobium leguminosarum bv. trifolii (strain WSM2304): nadD (B5ZUE6)
- Rhizobium meliloti (strain 1021) (Ensifer meliloti) (Sinorhizobium meliloti): nadD (Q92LB1)
- Rhodopirellula baltica (strain DSM 10527 / NCIMB 13988 / SH1): nadD (Q7UFN6)
- Roseiflexus castenholzii (strain DSM 13941 / HLO8): nadD (A7NPC0)
- Roseiflexus sp. (strain RS-1): nadD (A5UVE4)
- Roseobacter denitrificans (strain ATCC 33942 / OCh 114) (Erythrobacter sp. (strain OCh 114)) (Roseobacter denitrificans): nadD (Q16AV3)
- Rubrobacter xylanophilus (strain DSM 9941 / JCM 11954 / NBRC 16129 / PRD-1): nadD (Q1AVU4)
- Ruegeria pomeroyi (strain ATCC 700808 / DSM 15171 / DSS-3) (Silicibacter pomeroyi): nadD (Q5LW93)
- Ruegeria sp. (strain TM1040) (Silicibacter sp.): nadD (Q1GEC6)
- Saccharomyces cerevisiae (strain ATCC 204508 / S288c) (Baker's yeast): NMA1 (Q06178), NMA2 (P53204)
- Saccharophagus degradans (strain 2-40 / ATCC 43961 / DSM 17024): nadD (Q21FD0)
- Saccharopolyspora erythraea (strain ATCC 11635 / DSM 40517 / JCM 4748 / NBRC 13426 / NCIMB 8594 / NRRL 2338): nadD (A4F9M5)
- Salinibacter ruber (strain DSM 13855 / M31): nadD (Q2S0V3)
- Salinispora arenicola (strain CNS-205): nadD (A8M0Y6)
- Salinispora tropica (strain ATCC BAA-916 / DSM 44818 / JCM 13857 / NBRC 105044 / CNB-440): nadD (A4XAF6)
- Salmonella arizonae (strain ATCC BAA-731 / CDC346-86 / RSK2980): nadD (A9MKD1)
- Salmonella choleraesuis (strain SC-B67): nadD (Q57RT0)
- Salmonella enteritidis PT4 (strain P125109): nadD (B5QVP6)
- Salmonella gallinarum (strain 287/91 / NCTC 13346): nadD (B5R7Z3)
- Salmonella paratyphi A (strain AKU_12601): nadD (B5BCE9)
- Salmonella paratyphi A (strain ATCC 9150 / SARB42): nadD (Q5PM85)
- Salmonella paratyphi B (strain ATCC BAA-1250 / SPB7): nadD (A9MUK6)
- Salmonella typhi: nadD (Q8Z8H7)
- Salmonella typhimurium (strain LT2 / SGSC1412 / ATCC 700720): nadD (Q8ZQZ8)
- Schizosaccharomyces pombe (strain 972 / ATCC 24843) (Fission yeast): SPAC806.06c (Q9UT53)
- Serratia proteamaculans (strain 568): nadD (A8GB18)
- Shewanella amazonensis (strain ATCC BAA-1098 / SB2B): nadD (A1S8T1)
- Shewanella baltica (strain OS155 / ATCC BAA-1091): nadD (A3D7N9)
- Shewanella baltica (strain OS185): nadD (A6WRK2)
- Shewanella baltica (strain OS195): nadD (A9L004)
- Shewanella baltica (strain OS223): nadD (B8E4X4)
- Shewanella denitrificans (strain OS217 / ATCC BAA-1090 / DSM 15013): nadD (Q12R42)
- Shewanella frigidimarina (strain NCIMB 400): nadD (Q087K5)
- Shewanella halifaxensis (strain HAW-EB4): nadD (B0TR47)
- Shewanella oneidensis (strain ATCC 700550 / JCM 31522 / CIP 106686 / LMG 19005 / NCIMB 14063 / MR-1): nadD (Q8CX46)
- Shewanella pealeana (strain ATCC 700345 / ANG-SQ1): nadD (A8H7C5)
- Shewanella putrefaciens (strain CN-32 / ATCC BAA-453): nadD (A4Y9F2)
- Shewanella sediminis (strain HAW-EB3): nadD (A8FZ13)
- Shewanella sp. (strain ANA-3): nadD (A0KTW4)
- Shewanella sp. (strain MR-4): nadD (Q0HLJ3)
- Shewanella sp. (strain MR-7): nadD (Q0HXU7)
- Shewanella sp. (strain W3-18-1): nadD (A1RGU2)
- Shewanella woodyi (strain ATCC 51908 / MS32): nadD (B1KDW3)
- Shigella boydii serotype 18 (strain CDC 3083-94 / BS512): nadD (B2TU80)
- Shigella boydii serotype 4 (strain Sb227): nadD (Q324Q5)
- Shigella dysenteriae serotype 1 (strain Sd197): nadD (Q32IU2)
- Shigella flexneri: nadD (P0A753)
- Shigella flexneri serotype 5b (strain 8401): nadD (Q0T6P9)
- Shigella sonnei (strain Ss046): nadD (Q3Z4F3)
- Shouchella clausii (strain KSM-K16) (Alkalihalobacillus clausii): nadD (Q5WHI0)
- Sodalis glossinidius (strain morsitans): nadD (Q2NUV0)
- Solibacter usitatus (strain Ellin6076): nadD (Q01X27)
- Staphylococcus aureus (strain COL): nadD (Q5HFG7)
- Staphylococcus aureus (strain JH1): nadD (A6U266)
- Staphylococcus aureus (strain JH9): nadD (A5ITC1)
- Staphylococcus aureus (strain MRSA252): nadD (Q6GGA7)
- Staphylococcus aureus (strain MSSA476): nadD (Q6G8X4)
- Staphylococcus aureus (strain MW2): nadD (P65503)
- Staphylococcus aureus (strain Mu3 / ATCC 700698): nadD (A7X2Z9)
- Staphylococcus aureus (strain Mu50 / ATCC 700699): nadD (P65501)
- Staphylococcus aureus (strain N315): nadD (P65502)
- Staphylococcus aureus (strain NCTC 8325 / PS 47): nadD (Q2FXY3)
- Staphylococcus aureus (strain Newman): nadD (A6QHD6)
- Staphylococcus aureus (strain USA300 / TCH1516): nadD (A8Z4D3)
- Staphylococcus aureus (strain USA300): nadD (Q2FGD0)
- Staphylococcus aureus (strain bovine RF122 / ET3-1): nadD (Q2YT34)
- Staphylococcus epidermidis (strain ATCC 12228 / FDA PCI 1200): nadD (Q8CSC1)
- Staphylococcus epidermidis (strain ATCC 35984 / DSM 28319 / BCRC 17069 / CCUG 31568 / BM 3577 / RP62A): nadD (Q5HNV3)
- Staphylococcus haemolyticus (strain JCSC1435): nadD (Q4L6U5)
- Staphylococcus saprophyticus subsp. saprophyticus (strain ATCC 15305 / DSM 20229 / NCIMB 8711 / NCTC 7292 / S-41): nadD (Q49Y35)
- Stenotrophomonas maltophilia (strain K279a): nadD (B2FPR4)
- Streptococcus mutans serotype c (strain ATCC 700610 / UA159): nadD (Q8DSI6)
- Streptococcus pneumoniae (strain ATCC BAA-255 / R6): nadD (P65505)
- Streptococcus pneumoniae serotype 4 (strain ATCC BAA-334 / TIGR4): nadD (P65504)
- Streptococcus pyogenes serotype M1: nadD (Q9A1F2)
- Streptococcus pyogenes serotype M18 (strain MGAS8232): nadD (Q8P2L2)
- Streptococcus pyogenes serotype M3 (strain ATCC BAA-595 / MGAS315): nadD (P0DC62)
- Streptococcus pyogenes serotype M3 (strain SSI-1): nadD (P0DC63)
- Streptococcus pyogenes serotype M6 (strain ATCC BAA-946 / MGAS10394): nadD (Q5XDT7)
- Streptomyces coelicolor (strain ATCC BAA-471 / A3(2) / M145): nadD (Q9RDK7)
- Sulfurimonas denitrificans (strain ATCC 33889 / DSM 1251) (Thiomicrospira denitrificans (strain ATCC 33889 / DSM 1251)): nadD (Q30PQ2)
- Sulfurovum sp. (strain NBC37-1): nadD (A6QCD6)
- Symbiobacterium thermophilum (strain DSM 24528 / JCM 14929 / IAM 14863 / T): nadD (Q67SC4)
- Synechococcus sp. (strain JA-2-3B'a(2-13)) (Cyanobacteria bacterium Yellowstone B-Prime): nadD (Q2JNW7)
- Synechococcus sp. (strain JA-3-3Ab) (Cyanobacteria bacterium Yellowstone A-Prime): nadD (Q2JWZ1)
- Synechocystis sp. (strain ATCC 27184 / PCC 6803 / Kazusa): nadD (P73246)
- Syntrophotalea carbinolica (strain DSM 2380 / NBRC 103641 / GraBd1) (Pelobacter carbinolicus): nadD (Q3A1E1)
- Syntrophus aciditrophicus (strain SB): nadD (Q2LU86)
- Thermoanaerobacter pseudethanolicus (strain ATCC 33223 / 39E) (Clostridium thermohydrosulfuricum): nadD (B0KAB6)
- Thermoanaerobacter sp. (strain X514): nadD (B0K413)
- Thermomicrobium roseum (strain ATCC 27502 / DSM 5159 / P-2): nadD (B9KYU7)
- Thermosipho melanesiensis (strain DSM 12029 / CIP 104789 / BI429): nadD (A6LJZ1)
- Thermotoga maritima (strain ATCC 43589 / DSM 3109 / JCM 10099 / NBRC 100826 / MSB8): nadD (Q9WXV2)
- Thermotoga petrophila (strain ATCC BAA-488 / DSM 13995 / JCM 10881 / RKU-1): nadD (A5IKX3)
- Thermotoga sp. (strain RQ2): nadD (B1LA54)
- Thermus thermophilus (strain ATCC 27634 / DSM 579 / HB8): nadD (Q5SHF0)
- Thermus thermophilus (strain ATCC BAA-163 / DSM 7039 / HB27): nadD (Q72HR5)
- Treponema pallidum (strain DSM 117211 / Nichols): nadD (O83723)
- Treponema pallidum subsp. pallidum (strain SS14): nadD (B2S3Y0)
- Trichlorobacter lovleyi (strain ATCC BAA-1151 / DSM 17278 / SZ) (Geobacter lovleyi): nadD (B3E3R0)
- Trichormus variabilis (strain ATCC 29413 / PCC 7937) (Anabaena variabilis): nadD (Q3MAP9)
- Tropheryma whipplei (strain TW08/27) (Whipple's bacillus): nadD (Q83I10)
- Tropheryma whipplei (strain Twist) (Whipple's bacillus): nadD (Q83G58)
- Ureaplasma parvum serovar 3 (strain ATCC 700970): nadD (Q9PQ21)
- Vesicomyosocius okutanii subsp. Calyptogena okutanii (strain HA): nadD (A5CX85)
- Wigglesworthia glossinidia brevipalpis: nadD (Q8D330)
- Xenopus tropicalis (Western clawed frog) (Silurana tropicalis): nmnat2 (A4IH61)
- Xylella fastidiosa (strain 9a5c): nadD (Q9PBG5)
- Xylella fastidiosa (strain M12): nadD (B0U379)
- Xylella fastidiosa (strain M23): nadD (B2I5T8)
- Xylella fastidiosa (strain Temecula1 / ATCC 700964): nadD (Q87C62)
- Yersinia enterocolitica serotype O:8 / biotype 1B (strain NCTC 13174 / 8081): nadD (A1JPW3)
- Yersinia pestis: nadD (Q8ZDG1)
- Yersinia pestis (strain Pestoides F): nadD (A4TP00)
- Yersinia pestis bv. Antiqua (strain Angola): nadD (A9R6Z3)
- Yersinia pestis bv. Antiqua (strain Antiqua): nadD (Q1C518)
- Yersinia pestis bv. Antiqua (strain Nepal516): nadD (Q1CKQ7)
- Yersinia pseudotuberculosis serotype I (strain IP32953): nadD (Q66DE6)
- Yersinia pseudotuberculosis serotype IB (strain PB1/+): nadD (B2K883)
- Yersinia pseudotuberculosis serotype O:1b (strain IP 31758): nadD (A7FKW3)
- Yersinia pseudotuberculosis serotype O:3 (strain YPIII): nadD (B1JGA8)
